DNPEP
Organism: Homo sapiens
Identifier: Q9ULA0
Protein name: Aspartyl aminopeptidase

Regulation collected from pathway and interaction resources:
1. PAK5 (Serine/threonine-protein kinase PAK 5) inhibits DNPEP [PhosphoSite, SIGNOR; PMID 31219614]
2. AR (Androgen receptor) regulates transcription of DNPEP [HTRIdb; PMID 20610535]
3. FOXA1 (Hepatocyte nuclear factor 3-alpha) regulates transcription of DNPEP [JASPAR, PAZAR, DoRothEA confidence C; PMID 21572391]
4. hsa-miR-140 targets the mRNA of DNPEP [miRTarBase; PMID 21576357]
5. Phosphorylation at Ser109 by PAK5 [PhosphoSite]
6. Phosphorylation at Ser119 by PAK5 [SIGNOR; PMID 31219614]
7. Binding partners, no direction known: ADAMTSL4 [HPRD, SPIKE; PMID 16189514]; AGT [HPRD, SPIKE; PMID 12895663, 16189514]; DNPEP [HuRI, IntAct; PMID 25416956, 32296183]; LNX1 [HuRI, IntAct; PMID 25416956, 29892012, 32296183]; MDFI [HPRD, SPIKE; PMID 16189514, 16713569]; MPP1 [HuRI, IntAct; PMID 25416956, 32296183]; SAT1 [HPRD, SPIKE; PMID 16189514]

Intercellular roles and location: intracellular, receptor